iSFV_1184: Transport
Organism: Shigella flexneri 5 str. 8401
15 reactions and 14 genes.

- H+ [periplasm] + Octadecenoate (n-C18:1) [periplasm] -> H+ [cytosol] + Octadecenoate (n-C18:1) [cytosol]. Octadecenoate transport via proton symport, encoded by vacJ [SFV_2414].
- Glycine betaine [periplasm] + H+ [periplasm] <-> Glycine betaine [cytosol] + H+ [cytosol]. Glycine betaine transport via proton symport (periplasm), encoded by proP [SFV_4119].
- H+ [periplasm] + Hexadecanoate (n-C16:0) [periplasm] -> H+ [cytosol] + Hexadecanoate (n-C16:0) [cytosol]. Hexadecanoate transport via proton symport, encoded by fadL [SFV_2412].
- 1-deoxy-D-xylulose [extracellular space] <-> 1-deoxy-D-xylulose [periplasm]. 1-deoxy-d-xyluose transport, encoded by phoE [SFV_0289] or ompN or ompC [SFV_2290].
- Chitobiose [periplasm] + Phosphoenolpyruvate [cytosol] -> Chitobiose-6-phosphate [cytosol] + Pyruvate [cytosol]. Chitobiose transport via PTS, encoded by celC [SFV_1484] and celA [SFV_1482] and celB [SFV_1483] and ptsH [SFV_2467] and ptsI [SFV_2468]. Closed in the default model.
- Tricarballylate [extracellular space] -> Tricarballylate [periplasm]. Tricarballylate transport into periplasm, no gene assigned.
- L-Leucine [periplasm] + Sodium [periplasm] <-> L-Leucine [cytosol] + Sodium [cytosol]. L-leucine transport in via sodium symport, encoded by brnQ [SFV_0366].
- N Ribosylnicotinamide [periplasm] -> N Ribosylnicotinamide [cytosol]. Nicotinamide riboside transport, encoded by pnuC [SFV_0589].
- H+ [periplasm] + Octadecanoate (n-C18:0) [periplasm] -> H+ [cytosol] + Octadecanoate (n-C18:0) [cytosol]. Octadecanoate transport via proton symport, encoded by vacJ [SFV_2414].
- L-gulonate [extracellular space] <-> L-gulonate [periplasm]. L-gulonate transport, encoded by phoE [SFV_0289] or ompN or ompC [SFV_2290].
- H+ [periplasm] + Tetradecanoate (n-C14:0) [periplasm] -> H+ [cytosol] + Tetradecanoate (n-C14:0) [cytosol]. Tetradecanoate transport via proton symport, encoded by yfdC [SFV_2415].
- Dodecanoate (n-C12:0) [periplasm] + H+ [periplasm] -> Dodecanoate (n-C12:0) [cytosol] + H+ [cytosol]. Dodecanoate transport via proton symport, encoded by yfdC [SFV_2415].
- H+ [periplasm] + Myo-Inositol [periplasm] -> H+ [cytosol] + Myo-Inositol [cytosol]. Myo-inositol transport, no gene assigned.
- H+ [extracellular space] + Myo-Inositol [extracellular space] <-> H+ [cytosol] + Myo-Inositol [cytosol]. Inositol transport in via proton symport, no gene assigned.
- 4-Hydroxy-L-threonine [extracellular space] <-> 4-Hydroxy-L-threonine [periplasm]. 4-hydroxy-L-threonine transport, encoded by phoE [SFV_0289] or ompN or ompC [SFV_2290].

Genes: vacJ, proP, fadL, phoE, ompN, ompC, celC, celA, celB, ptsH, ptsI, brnQ, pnuC, yfdC